Organism: Vibrio vulnificus (strain CMCP6)

Member: Thymidylate synthase, gene thyA (VV1_0516), UniProt Q8DER9, EC 2.1.1.45
  dUMP + (6R)-5,10-methylene-5,6,7,8-tetrahydrofolate = 7,8-dihydrofolate + dTMP [RHEA:12104]
  Location: Cytoplasm
  Evidence for the pathway: by sequence model

Pathway: dTTP biosynthesis (pyrimidine metabolism) in Vibrio vulnificus (strain CMCP6).
